(7Z,10Z,13Z)-hexadecatrienoate biosynthesis

Organism: Arabidopsis thaliana
Source: AraCyc 15.0

Reaction steps:
1. a [glycerolipid]-palmitate + oxygen + 2 reduced ferredoxin [iron-sulfur] cluster + 2 H+ => a [glycerolipid]-(7Z)-hexadecenoate + 2 H2O + 2 oxidized ferredoxin [iron-sulfur] cluster (EC 1.14.19.42; RXN-16048)
   enzyme: palmitoyl-lipid 7-desaturase, encoded by fad5 (AT3G15850.1); located in chloroplast; evidence: experimental, PMID 15579662
2. a [glycerolipid]-(7Z)-hexadecenoate + 2 reduced ferredoxin [iron-sulfur] cluster + oxygen + 2 H+ => a [glycerolipid]-(7Z,10Z)-hexadecadienoate + 2 oxidized ferredoxin [iron-sulfur] cluster + 2 H2O (EC 1.14.19.23; RXN-16047)
   no enzyme is linked to this step in the database
3. a [glycerolipid]-(7Z,10Z)-hexadecadienoate + oxygen + 2 reduced ferredoxin [iron-sulfur] cluster + 2 H+ => a [glycerolipid]-(7Z,10Z,13Z)-hexadecatrienoate + 2 H2O + 2 oxidized ferredoxin [iron-sulfur] cluster (EC 1.14.19.35; RXN-16049)
   enzyme: (7Z,10Z)-hexadecadienoyl-lipid 13-desaturase, encoded by fad8 (AT5G05580.1), fad7 (AT3G11170.1); located in chloroplast; evidence: experimental, PMID 12232435

Genes (4): FAD5, FAD8, FAD7, FdC1

Identifier: PWY-7590
Pathway class: Polyunsaturated Fatty Acid Biosynthesis
Evidence: experimental
References: PMID 3741384

Summary:
Plants that accumulate (7Z,10Z,13Z)-hexadeca-7,10,13-trienoate are termed 16:3 plants and include Brassica napus (rape), Spinacia oleracea (spinach), and Arabidopsis thaliana. In these plants, (7Z,10Z,13Z)-hexadeca-7,10,13-trienoate is the second-most-abundant fatty acid after α-linolenate, and can comprise up to 30% of the total fatty acid [PMID 3741384].

This polyunsaturated fatty acid is confined to the sn-2 position of monogalactosyldiacylglycerol (MGDG) and is a functional component of thylakoid membranes.

(7Z,10Z,13Z)-Hexadecatrienoate is produced from palmitate which is incorporated into the lipid in a three-step desaturation pathway. The three desaturation reactions are catalyzed sequentially by ADS3, FAD6 [PMID 15377388], and FAD7 [PMID 8226956] or FAD8 [PMID 12232435].
